Chickarmane2008 - Stem cell lineage determination (BioModels BIOMD0000000209)

Organism: Homo sapiens
Publication: PMID 18941526
Annotated as: GO:0042663, GO:0001830, GO:0048863

Chickarmane2008 - Stem cell lineage determination
In this work, a dynamical model of lineage determination based upon a minimal circuit, as discussed in PMID: 17215298 , which contains the Oct4/Sox2/Nanog core as well its interaction with a few other key genes is discussed.
This model is described in the article:
A computational model for understanding stem cell, trophectoderm and endoderm lineage determination.
Chickarmane V, Peterson C
PloS one. 2008, 3(10):e3478
Abstract:
BACKGROUND: Recent studies have associated the transcription factors, Oct4, Sox2 and Nanog as parts of a self-regulating network which is responsible for maintaining embryonic stem cell properties: self renewal and pluripotency. In addition, mutual antagonism between two of these and other master regulators have been shown to regulate lineage determination. In particular, an excess of Cdx2 over Oct4 determines the trophectoderm lineage whereas an excess of Gata-6 over Nanog determines differentiation into the endoderm lineage. Also, under/over-expression studies of the master regulator Oct4 have revealed that some self-renewal/pluripotency as well as differentiation genes are expressed in a biphasic manner with respect to the concentration of Oct4. METHODOLOGY/
PRINCIPAL FINDINGS: We construct a dynamical model of a minimalistic network, extracted from ChIP-on-chip and microarray data as well as literature studies. The model is based upon differential equations and makes two plausible assumptions; activation of Gata-6 by Oct4 and repression of Nanog by an Oct4-Gata-6 heterodimer. With these assumptions, the results of simulations successfully describe the biphasic behavior as well as lineage commitment. The model also predicts that reprogramming the network from a differentiated state, in particular the endoderm state, into a stem cell state, is best achieved by over-expressing Nanog, rather than by suppression of differentiation genes such as Gata-6.
CONCLUSIONS: The computational model provides a mechanistic understanding of how different lineages arise from the dynamics of the underlying regulatory network. It provides a framework to explore strategies of reprogramming a cell from a differentiated state to a stem cell state through directed perturbations. Such an approach is highly relevant to regenerative medicine since it allows for a rapid search over the host of possibilities for reprogramming to a stem cell state.

Compartments: cell (size 1) GO:0005623

Species
- OCT4_Gene: initial 0; fixed; Ensembl ENSG00000204531; UniProt Q01860 POU5F1
- NANOG_Gene: initial 0; fixed; Ensembl ENSG00000176654; UniProt Q8N7R0 NANOGP1
- SOX2_Gene: initial 0; fixed; Ensembl ENSG00000165661; UniProt Q6ZRP7 QSOX2
- GATA6_Gene: initial 0; fixed; Ensembl ENSG00000141448; UniProt Q92908 GATA6
- CDX2_Gene: initial 0; fixed; Ensembl ENSG00000165556; UniProt Q99626 CDX2
- GCNF_Gene: initial 0; fixed; Ensembl ENSG00000148200; UniProt Q15406 NR6A1
- targetGene: initial 0.01; fixed
- degradation: initial 0; fixed
- p53: initial 0; fixed; UniProt P04637 TP53
- A: initial 25; fixed; GO:0042813
- SG: initial 0; fixed
- SN: initial 0; fixed
- OCT4: initial 0.01; UniProt Q01860 POU5F1
- SOX2: initial 0.01; UniProt Q6ZRP7 QSOX2
- NANOG: initial 0.01; UniProt Q8N7R0 NANOGP1
- GATA6: initial 0.01; UniProt Q92908 GATA6
- CDX2: initial 0.01; UniProt Q99626 CDX2
- GCNF: initial 0.01; UniProt Q15406 NR6A1
- OCT4_SOX2: initial 0.1; UniProt Q01860 POU5F1; UniProt Q6ZRP7 QSOX2
- Protein: initial 0

Reactions
1. R1: OCT4_Gene => OCT4
   modifiers: A (raises the rate), SOX2, NANOG, CDX2 (lowers the rate), GCNF (lowers the rate)
   rate = (a0 + a1 * A + a2 * OCT4 * SOX2 + a3 * OCT4 * SOX2 * NANOG) / (1 + b0 * A + b1 * OCT4 + b2 * OCT4 * SOX2 + b3 * OCT4 * SOX2 * NANOG + b4 * CDX2 * OCT4 + b5 * GCNF)
   GO:0010467
2. R2: OCT4 => degradation
   rate = gamma1 * OCT4
   GO:0030163
3. R3: SOX2_Gene => SOX2
   modifiers: OCT4 (lowers the rate), NANOG (raises the rate)
   rate = (c0 + c1 * OCT4 * SOX2 + c2 * OCT4 * SOX2 * NANOG) / (1 + d0 * OCT4 + d1 * OCT4 * SOX2 + d2 * OCT4 * SOX2 * NANOG)
   GO:0010467
4. R4: SOX2 => degradation
   rate = gamma2 * SOX2
   GO:0030163
5. R5: NANOG_Gene => NANOG
   modifiers: OCT4, SOX2 (raises the rate), GATA6 (lowers the rate), SN (raises the rate)
   rate = (e0 + e1 * OCT4 * SOX2 + e2 * OCT4 * SOX2 * NANOG + e3 * SN) / (1 + f0 * OCT4 + f1 * OCT4 * SOX2 + f2 * OCT4 * SOX2 * NANOG + f3 * OCT4 * GATA6 + f4 * SN)
   GO:0010467
6. R6: NANOG => degradation
   rate = gamma3 * NANOG
   GO:0030163
7. R7: CDX2_Gene => CDX2
   modifier: OCT4 (lowers the rate)
   rate = (g0 + g1 * CDX2) / (1 + h0 * CDX2 + h1 * CDX2 * OCT4)
   GO:0010467
8. R8: CDX2 => degradation
   rate = gamma4 * CDX2
   GO:0030163
9. R9: GCNF_Gene => GCNF
   modifiers: CDX2 (raises the rate), GATA6 (raises the rate)
   rate = (i0 + i1 * CDX2 + i2 * GATA6) / (1 + j0 * CDX2 + j1 * GATA6)
   GO:0010467
10. R10: GCNF => degradation
   rate = gamma5 * GCNF
   GO:0030163
11. R11: GATA6_Gene => GATA6
   modifiers: OCT4 (raises the rate), NANOG (lowers the rate), SG (lowers the rate)
   rate = (p0 + p1 * OCT4 + p2 * GATA6) / (1 + q0 * OCT4 + q1 * GATA6 + q2 * NANOG + q3 * SG)
   GO:0010467
12. R12: GATA6 => degradation
   rate = gammag * GATA6
   GO:0030163

Parameters
a0 = 0.001; a1 = 1; a2 = 0.005; a3 = 0.025; b0 = 1; b1 = 0.001; b2 = 0.005; b3 = 0.025; b4 = 10; b5 = 10; gamma1 = 0.1; c0 = 0.001
c1 = 0.005; c2 = 0.025; d0 = 0.001; d1 = 0.005; d2 = 0.025; d3 = 0.05; gamma2 = 0.1; e0 = 0.001; e1 = 0.1; e2 = 0.1; e3 = 1; f0 = 0.001
f1 = 0.1; f2 = 0.1; f3 = 10; f4 = 1; gamma3 = 0.1; g0 = 0.001; g1 = 2; h0 = 2; h1 = 5; gamma4 = 0.1; i0 = 0.001; i1 = 0.1
i2 = 0.1; j0 = 0.1; j1 = 0.1; gamma5 = 0.1; p0 = 0.1; p1 = 1; p2 = 0.00025; q0 = 1; q1 = 0.00025; q2 = 15; q3 = 10; gammag = 0.1
gamman = 0.01